# Thyroid hormone receptor-α
Class: nuclear hormone receptor
Family: 1A. Thyroid hormone receptors
Genes: human THRA; mouse Thra; rat Thra

Ligands:
1. Endogenous: T4 (agonist, selective; human; PMID 2158622)
2. Endogenous: triiodothyronine (agonist, selective; pKd 10.0; human; PMID 12109914)
3. Approved drug: dextrothyroxine (agonist; human; PMID 6777394)
4. Approved drug: resmetirom (agonist; pEC50 5.4; human; PMID 24712661)
5. Approved drug: tiratricol (agonist, selective; human; PMID 2158622)
6. KB-141 (agonist, selective; pIC50 7.6; human; PMID 12699376)
7. VK2809 (agonist; pKi 7.4; human; PMID 18975928)
8. rT3 (agonist; human; PMID 2158622)
9. sobetirome (agonist, selective; pKd 9.4; human; PMID 2158622)
10. NH-3 (antagonist, selective; pKd 7.6; human; PMID 12109914)

Rank order of potency: triiodothyronine > T4 (Human)